PPP6C
Type: protein
Organism: Homo sapiens
Identifier: O00743
Protein name: Serine/threonine-protein phosphatase 6 catalytic subunit

Targets:
PPP6C up-regulates the activity of AGO2 by dephosphorylation at Ser831, Thr830, Ser828, Ser824, Ser834. PMID 28114302
PPP6C up-regulates the activity of PRKDC by dephosphorylation. PMID 19198648
PPP6C down-regulates the activity of CGAS by dephosphorylation at Ser435. PMID 32474700
PPP6C down-regulates MAP3K7 by dephosphorylation at Thr187. PMID 17079228
PPP6C down-regulates the activity of MAP3K7 by dephosphorylation at Thr187. PMID 17079228